A KEGG ortholog group

Functional classification
KEGG Orthology (KO) > Brite Hierarchies > Protein families: genetic information processing > Messenger RNA biogenesis
KEGG Orthology (KO) > Brite Hierarchies > Protein families: genetic information processing > Ribosome biogenesis
Messenger RNA biogenesis > Prokaryotic type > Bacterial mRNA degradation factors > RNA degradosome components > Ribonucreases
Ribosome biogenesis > Prokaryotic type > rRNA processing factors

Name of this ortholog: ribonuclease G
KEGG ortholog K08301
Symbol: rng, cafA
EC: 3.1.26.-

Genes in model organisms
Escherichia coli K-12 MG1655: rng
Pseudomonas aeruginosa PAO1: cafA

Cross-references
COG: COG1530

References
Garrey SM et al. Substrate binding and active site residues in RNases E and G: role of the 5'-sensor. J Biol Chem 284:31843-50 (2009) PMID:19778900
Wachi M et al. Escherichia coli cafA gene encodes a novel RNase, designated as RNase G, involved in processing of the 5' end of 16S rRNA. Biochem Biophys Res Commun 259:483-8 (1999) PMID:10362534
